phytomonic acid
organism not stated, Comparative Toxicogenomics Database, MeSH C028716

Phytomonic acid binds to protein:
- PPARG (PMID 32909075)
